Organism: Protochlamydia amoebophila (strain UWE25)

Sub-pathway: chorismate from D-erythrose 4-phosphate and phosphoenolpyruvate
Step 2 of 7: 3-dehydroquinate synthase, gene aroB (pc0073), UniProt Q6MF52, EC 4.2.3.4
  7-phospho-2-dehydro-3-deoxy-D-arabino-heptonate = 3-dehydroquinate + phosphate [RHEA:21968]
  Cofactors: Co(2+), Zn(2+), NAD(+)
  Location: Cytoplasm
  Evidence for the pathway: by sequence model
Step 7 of 7: Chorismate synthase, gene aroC (pc0884), UniProt Q6MCU1, EC 4.2.3.5
  5-O-(1-carboxyvinyl)-3-phosphoshikimate = chorismate + phosphate [RHEA:21020]
  Cofactors: FMNH2
  Function: Catalyzes the anti-1,4-elimination of the C-3 phosphate and the C-6 proR hydrogen from 5-enolpyruvylshikimate-3-phosphate (EPSP) to yield chorismate, which is the branch point compound that serves as the starting substrate for the three terminal pathways of aromatic amino acid biosynthesis. This reaction introduces a second double bond into the aromatic ring system.
  Evidence for the pathway: by sequence model

Pathway: chorismate biosynthesis (metabolic intermediate biosynthesis) in Protochlamydia amoebophila (strain UWE25).
